Ift74 (MGI:MGI:1914944)
Organism: Mus musculus
Type: Gene Ontology causal activity model

Annotated activities:
- Ift74 has chromatin binding [PMID 20545763]
- Ift74 acts causally upstream of or within positive regulation of cell adhesion mediated by integrin [PMID 20545763]
- Ift74 acts causally upstream of or within determination of left/right symmetry [PMID 25807483]
- Ift74 acts causally upstream of or within epidermis development (results in development of epidermis) [PMID 21703454]
- Ift74 acts causally upstream of or within positive regulation of transcription by RNA polymerase II [PMID 16705683]
- Ift74 acts causally upstream of or within negative regulation of epithelial cell proliferation (occurs in epidermis) [PMID 21703454]
- Ift74 acts causally upstream of or within intraciliary transport [PMID 19253336]
- Ift74 acts causally upstream of or within Notch signaling pathway (occurs in keratinocyte) [PMID 21703454]
- Ift74 acts causally upstream of or within keratinocyte development (results in development of keratinocyte) [PMID 21703454]
- Ift74 acts causally upstream of or within heart development [PMID 25807483]
- Ift74 acts causally upstream of or within non-motile cilium assembly (occurs in epidermis) [PMID 21703454]
- Ift74 acts causally upstream of or within negative regulation of epithelial cell proliferation [PMID 21703454]
- Ift74 acts causally upstream of or within non-motile cilium assembly (occurs in keratinocyte) [PMID 21703454]
Other statements:
- Ift74 (located in centrosome) [PMID 19253336]
- Ift74 (located in cilium) [PMID 19253336]
- Ift74 (located in nucleus) [PMID 16705683]
- Ift74 (part of intraciliary transport particle B (part of gonadtroph)) [PMID 23810713]
- Ift74 (part of intraciliary transport particle B) [PMID 19253336]